SUN4 (SGD:S000005010)
GO-CAM causal activity model. Organism: Saccharomyces cerevisiae S288C.

Annotated activities:
- SUN4 has glucosidase activity [sequence similarity: PMID 9748433]
- SUN4 acts in mitochondrion organization [author statement supported by traceable reference: PMID 11958935]
Other statements:
- SUN4 (located in fungal-type cell wall) [direct assay: PMID 11958935]